Organism: Homo sapiens
Source: UniProt tissue, tissue

Members (34):
1. ABHD5, APBB3, APOE, ATF7, ATN1, B4GALT2, B4GALT3, BST1, CCL26, CFL1, CFL2, CLEC17A, DEAF1, DEPP1, DSTN, HELZ2, ISLR, MEIS2, MTMR14, MTO1, MYLK, OTUD5, PDE4C, PDE6D, PIM3, PITPNB, PLA2G2A, RECK, SCAPER, SIGLEC1, SIGLEC11, SLC18B1, UGT2B17, USP22

Category: Various tissues